MNXR123739: corticosterone 18-monooxygenase

Reaction: 2 an oxidized adrenodoxin (MNXM1195) + aldosterone (MNXM728835) + 2 H2O (WATER) = 18-hydroxycorticosterone (MNXM1519) + 2 H(+) (MNXM1) + O2 (MNXM735438) + 2 a reduced  adrenodoxin (MNXM804)
Mass and charge balanced.
Compounds:
- an oxidized adrenodoxin (MNXM1195; metacycM:Oxidized-adrenal-ferredoxins), Fe2S2*8, charge 2, SMILES [*][*][Fe+3]1([*][*])[S-2][Fe+3]([*][*])([*][*])[S-2]1
- aldosterone (MNXM728835; chebi:27584), C21H28O5, charge 0, SMILES C[C@]12CCC(=O)C=C1CC[C@@H]1[C@@H]2[C@@H](O)C[C@]2(C=O)[C@@H](C(=O)CO)CC[C@@H]12
- H2O (WATER; mnx:WATER), H2O, charge 0, SMILES [H]O[H]
- 18-hydroxycorticosterone (MNXM1519; chebi:16485), C21H30O5, charge 0, SMILES C[C@]12CCC(=O)C=C1CC[C@@H]1[C@@H]2[C@@H](O)C[C@]2(CO)[C@@H](C(=O)CO)CC[C@@H]12
- H(+) (MNXM1; mnx:PROTON), H, charge 1, SMILES [H+]
- O2 (MNXM735438; chebi:15379), O2, charge 0, SMILES O=O
- a reduced  adrenodoxin (MNXM804; metacycM:Reduced-adrenal-ferredoxins), Fe2S2*8, charge 1, SMILES [*][*][Fe+2]1([*][*])[S-2][Fe+3]([*][*])([*][*])[S-2]1
EC numbers: 1.14.15.5 (corticosterone 18-monooxygenase)

The same reaction in each source database:
- MetaCyc RXN66-361: 18-hydroxycorticosterone + 2 a reduced  adrenodoxin + 2 H+ + dioxygen => 2 H2O + aldosterone + 2 an oxidized adrenodoxin
- ModelSEED rxn41844: O2 + 2 H+ + 18-Hydroxycorticosterone + 2 Reduced-adrenal-ferredoxins = 2 H2O + Aldosterone + 2 Oxidized-adrenal-ferredoxins
